rad-7 (WB:WBGene00004293)
Organism: Caenorhabditis elegans
Type: Gene Ontology causal activity model

Annotated activities:
- WBGene00004293 acts causally upstream of or within response to UV [PMID 7152245]